Organism: Caenorhabditis elegans

Components:
1. wrm-1 (Armadillo repeat-containing protein wrm-1, UniProt Q10953)
2. lit-1 (Serine/threonine kinase NLK, UniProt Q9U9Y8)

EC: 2.7.11.24
Evidence: physical interaction evidence used in manual assertion (ECO:0000353); intact:EBI-2530676
References: PMID 10380924, PMID 15066285

Complex: Beta-catenin-lit-1 complex
Complex Portal accession: CPX-1130
Also called: wrm-1/lit-1 kinase complex

Serine/threonine protein kinase complex. Acts as an effector in the wnt signalling pathway to control the asymmetry of cell divisions in embryogenesis by down-regulating pop-1 activity. pop-1 is a protein related to the vertebrate TCF/LEF transcription factors, and is required for cell fate decisions and in particular, for anterior/posterior cell divisions. The complex regulates pop-1 localization and is required for the pop-1/par-5 interaction. Specifically lit-1 Interacts with wrm-1 (via N-terminus); activates lit-1 kinase activity and the lit-1/wrm-1 dimer phosphorylates pop-1 at Ser-118 and Ser-127. This promotes pop-1 interaction with par-5 and translocation of pop-1 from the nucleus to the cytoplasm.

Gene Ontology: serine/threonine protein kinase complex (GO:1902554); polarity specification of anterior/posterior axis (GO:0009949); protein serine/threonine kinase activity (GO:0004674); Wnt signaling pathway (GO:0016055)